# NOTCH1
Type: protein
Organism: Homo sapiens
Identifier: P46531
Protein name: Neurogenic locus notch homolog protein 1

Curated causal relations that act on it:
- CCND1 (G1/S-specific cyclin-D1) up-regulates NOTCH1 (indirect).
  Evidence (PMID 20443831; Homo sapiens, breast cancer cell, breast): The mechanism by which cyclin d1 enhances notch1 activity in different cell types remains to be determined;the current studies demonstrate for the first time that notch1 activity is induced by cyclin d1. The expression of cyclin d1 sirna reduced notch1 activity.
- KAT2B (Histone acetyltransferase KAT2B) up-regulates NOTCH1 by acetylation.
  Evidence (PMID 22120716; Homo sapiens, T-lymphocyte, leukemia cell): In earlier studies, we demonstrated that maml1 enhanced p300 acetyltransferase activity, which increased the acetylation of notch by p300.Acetylation controls notch stability and function in t-cell leukemia.
  Evidence (PMID 23029358; Homo sapiens, T-lymphocyte, leukemia cell): In earlier studies, we demonstrated that maml1 enhanced p300 acetyltransferase activity, which increased the acetylation of notch by p300.Acetylation controls notch stability and function in t-cell leukemia.
- CSK (Tyrosine-protein kinase CSK) up-regulates NOTCH1 by binding.
  Evidence (PMID 22479394; Homo sapiens; Leads to Furin-cleavage activity): We found that the notch-1-furin interaction is regulated by the non-receptor tyrosine kinase, c-src. c-src and notch-1 are physically associated, and this association is responsible for notch-1 processing and activation
- CTNNB1 (Catenin beta-1) up-regulates NOTCH1 by binding.
  Evidence (PMID 19000719; Mus musculus, C2C12 cell; Through Armadillo repeat domain): Beta-catenin can regulate the level and transcriptional activity of the notch1 and notch1 intracellular domain (nicd). The in vivo and in vitro results demonstrate that beta-catenin binds with notch1 and nicd, for which its armadillo repeat domain is essential.
- DAB1 (Disabled homolog 1) up-regulates NOTCH1 by binding.
  Evidence (PMID 22394407; Homo sapiens, brain): The induction of disabled-1 (dab-1) tyrosine phosphorylation, and the subsequent activation of src family kinases, were found to be essential steps for the activation of notch-1 signaling by reelin
- DLL1 (Delta-like protein 1) up-regulates the activity of NOTCH1 by binding.
  Evidence (PMID 16140393; Homo sapiens, B-lymphocyte): Notch signaling is a highly conserved pathway involved in cell fate choice during development with Delta and Jagged constituting the two evolutionary conserved families of Notch ligands. These ligands are transmembrane proteins with conserved biochemical structure that share their receptors and signal through a common mechanism. Upon ligand binding Notch receptors are proteoliticaly cleaved, the intracellular domain of Notch (NICD) is released and translocated to the nucleus, where it activates target genes. In mammals, four receptors and five ligands have been described. Delta-1, Delta-3 and Delta-4 are homologues to Drosophila Delta and Jagged-1 and Jagged-2 to Drosophila Serrate.
- DLL3 (Delta-like protein 3) up-regulates the activity of NOTCH1 by binding.
  Evidence (PMID 16140393; Homo sapiens, B-lymphocyte): Notch signaling is a highly conserved pathway involved in cell fate choice during development with Delta and Jagged constituting the two evolutionary conserved families of Notch ligands. These ligands are transmembrane proteins with conserved biochemical structure that share their receptors and signal through a common mechanism. Upon ligand binding Notch receptors are proteoliticaly cleaved, the intracellular domain of Notch (NICD) is released and translocated to the nucleus, where it activates target genes. In mammals, four receptors and five ligands have been described. Delta-1, Delta-3 and Delta-4 are homologues to Drosophila Delta and Jagged-1 and Jagged-2 to Drosophila Serrate.
- DLL4 (Delta-like protein 4) up-regulates the activity of NOTCH1 by binding.
  Evidence (PMID 10837024; Homo sapiens, hematopoietic cell): Expression analysis of known notch ligands suggests that dll4 is the only ligand that exhibits spatial and temporal expression consistent with the activation of notch1 and notch4 during vascular development. The identification of dll4 reveals a candidate ligand for notch receptors involved in blood vessel biology
  Evidence (PMID 11739188; Homo sapiens, hematopoietic cell): Expression analysis of known notch ligands suggests that dll4 is the only ligand that exhibits spatial and temporal expression consistent with the activation of notch1 and notch4 during vascular development. The identification of dll4 reveals a candidate ligand for notch receptors involved in blood vessel biology
  Evidence (PMID 16140393; Homo sapiens, B-lymphocyte): Notch signaling is a highly conserved pathway involved in cell fate choice during development with Delta and Jagged constituting the two evolutionary conserved families of Notch ligands. These ligands are transmembrane proteins with conserved biochemical structure that share their receptors and signal through a common mechanism. Upon ligand binding Notch receptors are proteoliticaly cleaved, the intracellular domain of Notch (NICD) is released and translocated to the nucleus, where it activates target genes. In mammals, four receptors and five ligands have been described. Delta-1, Delta-3 and Delta-4 are homologues to Drosophila Delta and Jagged-1 and Jagged-2 to Drosophila Serrate.
- DNER (Delta and Notch-like epidermal growth factor-related receptor) up-regulates NOTCH1 by binding.
  Evidence (PMID 15965470; Homo sapiens, neuron): Dner binds to notch1 at cell-cell contacts and activates notch signaling in vitro.
- FURIN (Furin) up-regulates NOTCH1 by binding.
  Evidence (PMID 22479394; Homo sapiens; Cleavage in Golgi): The proteolytic activity of furin responsible for processing full length notch-1 (p300) plays a critical role in notch signaling.
- GXYLT2 (Glucoside xylosyltransferase 2) up-regulates NOTCH1 by binding.
  Evidence (PMID 22117070; Homo sapiens; Xylosylation in ER membrane.): Recently, we have shown (28) that two members of the human glycosyltransferase 8 family (gt8) (29), gxylt1 and gxylt2 (glucoside-xylosyltransferase 1/2), are able to transfer the first alfa1,3-linked xylose to o-glucosylated mammalian notch egf repeats.
- JAG1 (Protein jagged-1) up-regulates the activity of NOTCH1 by binding.
  Evidence (PMID 18660822; Drosophila melanogaster; Binding Ca-dependent): We identify functional fragments of human notch-1 (n-1) and jagged-1 (j-1) which interact in a calcium-dependent manner.
- JAG2 (Protein jagged-2) up-regulates NOTCH1 by binding.
  Evidence (PMID 9315665; Mus musculus, C2C12 cell, myoblast): Immunohistochemistry revealed coexpression of jagged2 and notch1 within thymus and other fetal murine tissues, consistent with interaction of the two proteins in vivo. Coculture of fibroblasts expressing human jagged2 with murine c2c12 myoblasts inhibited myogenic differentiation, accompanied by increased notch1 and the appearance of a novel 115-kda notch1 fragment. Exposure of c2c12 cells to jagged2 led to increased amounts of notch mrna as well as mrnas for a second notch receptor, notch3, and a second notch ligand, jagged1. Constitutively active forms of notchl in c2c12 cells also induced increased levels of the same set of mrnas, suggesting positive feedback control of these genes initiated by binding of jagged2 to notch1.
- LCK (Tyrosine-protein kinase Lck) up-regulates NOTCH1 by binding.
  Evidence (PMID 14583609; Homo sapiens, T-lymphocyte): Endogenous notch-1 associates with p56(lck) and pi3k. p56(lck) is required for the notch-1-mediated activation of akt/pkb function
- LFNG (Beta-1,3-N-acetylglucosaminyltransferase lunatic fringe) up-regulates NOTCH1 by binding.
  Evidence (PMID 12486116; Homo sapiens, ovary): We demonstrate that egf 12, a portion of the ligand-binding site, is modified with o-fucose and that this site is evolutionarily conserved. We also show that endogenous fringe proteins in chinese hamster ovary cells (lunatic fringe and radical fringe) as well as exogenous manic fringe modify o-fucose on many but not all egf repeats of mouse notch1.
- MAML1 (Mastermind-like protein 1) up-regulates NOTCH1 by binding.
  Evidence (PMID 11390662; Homo sapiens): Maml1 binds to the ankyrin repeat domain of all four mammalian notch receptors, forms a dna-binding complex with icn and rbp-jkappa, and amplifies notch-induced transcription of hes1.Maml1 functions as a transcriptional co-activator for notch signalling.
  Evidence (PMID 11101851; Homo sapiens): Maml1 binds to the ankyrin repeat domain of all four mammalian notch receptors, forms a dna-binding complex with icn and rbp-jkappa, and amplifies notch-induced transcription of hes1.
- MFNG (Beta-1,3-N-acetylglucosaminyltransferase manic fringe) up-regulates NOTCH1 by binding.
  Evidence (PMID 10935626; Homo sapiens; Fucosylation): Manic fringe elongates the o-linked fucose saccharides on full-length notch1 and notch1 egf repeats 1923.
- PIN1 (Peptidyl-prolyl cis-trans isomerase NIMA-interacting 1) up-regulates NOTCH1 by binding.
  Evidence (PMID 19151708; Homo sapiens): Prolyl-isomerase pin1 interacts with notch1 and affects notch1 activation. Pin1 potentiates notch1 cleavage by gamma-secretase, leading to an increased release of the active intracellular domain and ultimately enhancing notch1. pin1 potentiates notch1 cleavage by gamma-secretase
- POFUT1 (GDP-fucose protein O-fucosyltransferase 1) up-regulates NOTCH1 by binding.
  Evidence (PMID 12909620; Homo sapiens; Fucosylation): Notch_ is modified in its epidermal growth factor-like domains by the addition of_ fucose_ to serine or threonine residues. O-fucosylation is mediated by protein o-fucosyltransferase 1 and down-regulation of this enzyme by rna interference or mutation of the ofut1 gene in drosophila or by mutation of the pofut1 gene in mouse prevents notch signaling.
- RERE (Arginine-glutamic acid dipeptide repeats protein) up-regulates the activity of NOTCH1 by binding.
  Evidence (PMID 28144959; Homo sapiens, neuroblastoma cell line): In mammalian cells, RERE co‐immunoprecipitates with CBF1 and Notch intracellular domain (NICD), and is recruited to nuclear foci formed by over‐expressed NICD1. RERE is also necessary for NICD to activate the expression of Notch target genes.
- RFNG (Beta-1,3-N-acetylglucosaminyltransferase radical fringe) up-regulates NOTCH1 by binding.
  Evidence (PMID 12486116; Homo sapiens, ovary): We demonstrate that egf 12, a portion of the ligand-binding site, is modified with o-fucose and that this site is evolutionarily conserved. We also show that endogenous fringe proteins in chinese hamster ovary cells (lunatic fringe and radical fringe) as well as exogenous manic fringe modify o-fucose on many but not all egf repeats of mouse notch1.
- SDC3 (Syndecan-3) up-regulates the activity of NOTCH1 by binding.
  Evidence (PMID 20696709; Mus musculus, satellite cell): Furthermore, we show that Syndecan-3 interacts with Notch and is required for Notch processing by ADAM17/tumor necrosis factor-–converting enzyme (TACE) and signal transduction. Together, our data support the conclusion that Syndecan-3 and Notch cooperate in regulating homeostasis of the satellite cell population and myofiber size.
- SMAD3 (SMAD family member 3) up-regulates NOTCH1 by binding.
  Evidence (PMID 14638857; Homo sapiens): Nicd and smad3 were shown to interact directly, both in vitro and in cells, in a ligand-dependent manner, and smad3 could be recruited to csl-binding sites on dna in the presence of csl and nicd
- SNW1 (SNW domain-containing protein 1) up-regulates NOTCH1 by binding.
  Evidence (PMID 11404076; Homo sapiens): We find that Notch 3 IC, like Notch 1 IC, can bind the SKIP and PCAF proteins
  Evidence (PMID 10713164; Homo sapiens, myoblast, muscle): Contact with skip is required for biological activity of notchic. A mutation in the fourth ankyrin repeat that abolished notch signal transduction did not affect interaction with cbf1 but abolished interaction with skip.
- SNW1 (SNW domain-containing protein 1) up-regulates the activity of NOTCH1 by binding.
  Evidence (PMID 10713164; in vitro): SKIP, a CBF1-associated protein, interacts with the ankyrin repeat domain of NotchIC To facilitate NotchIC function.
- XXYLT1 (Xyloside xylosyltransferase 1) up-regulates NOTCH1 by binding.
  Evidence (PMID 22117070; Homo sapiens; Xylosylation in ER membrane): Xxylt1 acts on the xyl1,3glc-o-linked glycan of notch egf domains.
- ZMIZ1 (Zinc finger MIZ domain-containing protein 1) up-regulates the activity of NOTCH1 by binding.
  Evidence (PMID 26522984; Mus musculus, T-cell lymphoma cell): The N-terminal domain (NTD) is critical for Zmiz1 to function as a Notch collaborator. Zmiz1 and Notch1 cooperatively recruit each other to chromatin through the TPR domain. The N-terminal domain (NTD) of Zmiz1 is important for enhancing Notch reporter activity and contains tetratricopeptide repeats (TPR) that mediate protein-protein interactions
- ADAM10 (Disintegrin and metalloproteinase domain-containing protein 10) up-regulates the activity of NOTCH1 by cleavage.
  Evidence (PMID 28624438; Homo sapiens, T-lymphocyte): ADAM10-mediated Notch1 cleavage is the rate limiting-step for release of the NICD and subsequent activation of Notch1 signaling. In T cells ADAM10-mediated Notch1 shedding controls T cell development
- ADAM17 (Disintegrin and metalloproteinase domain-containing protein 17) up-regulates the activity of NOTCH1 by cleavage.
  Evidence (PMID 10882063; Homo sapiens): ... here we show that an additional processing event occurs in the extracellular part of the receptor, preceding cleavage by the gamma-secretase-like activity. Purification of the activity accounting for this cleavage in vitro shows that it is due to tace (tnfalpha-converting enzyme), a member of the adam (a disintegrin and metalloprotease domain) family of metalloproteases.
- PSEN1 (Presenilin-1) up-regulates NOTCH1 by cleavage; target in gamma-secretase.
  Evidence (PMID 10593990; Homo sapiens; Gamma secretase subunit that leads a proteolitic cleavage through Asp257 and Asp385 after transport to cell surface.): Presenilin-1 (ps1), a polytopic membrane protein primarily localized to the endoplasmic reticulum, is required for efficient proteolysis of both notch and beta-amyloid precursor protein (app) within their trans- membrane domains.
- gamma-secretase (complex: PSEN1, NCSTN, APH1A, PSENEN) up-regulates the activity of NOTCH1 by cleavage.
  Evidence (PMID 25610395; Homo sapiens): The membrane-bound Notch segment that results from this cleavage, known as Notch Intracellular Truncation domain (NEXT), is a γ-secretase substrate. γ-Secretase performs the subsequent cleavage at S3, releasing Notch intracellular domain (NICD) from the membrane and allowing for signal transduction through binding with the CBL-1, Su(H), Lag-1 family of DNA binding proteins.
- EIF3F (Eukaryotic translation initiation factor 3 subunit F) up-regulates NOTCH1 by deubiquitination at Lys1759 (CGVLLSRkRRRQHGQ).
  Evidence (PMID 21124883; Homo sapiens): The activated form of notch needs to be deubiquitinated before being processed by the gamma-secretase activity and entering the nucleus, where it fulfills its transcriptional function. The enzyme accounting for this deubiquitinase activity is eif3f, known so far as a translation initiation factor.
- GXYLT1 (Glucoside xylosyltransferase 1) up-regulates NOTCH1 by glycosylation.
  Evidence (PMID 22117070; Homo sapiens; Xylosylation in endoplasmic reticulum membrane): Activity on notch egf repeats was proven by in vitro xylosylation of a mouse notch1 fragment recombinantly produced in sf9 insect cells, a bacterially expressed egf repeat from mouse notch2 modified in vitro by rumi and gxylt2 and in vivo by co-expression of the enzyme with the notch1 fragment.
- LFNG (Beta-1,3-N-acetylglucosaminyltransferase lunatic fringe) up-regulates NOTCH1 by glycosylation.
  Evidence (PMID 12486116; Homo sapiens, ovary; Fringe is a fucose-specific beta1,3-N-acetylglucosaminyltransferase that modifies O-fucose moieties on the epidermal growth factor-like (EGF) repeats of Notch.): We demonstrate that egf 12, a portion of the ligand-binding site, is modified with o-fucose and that this site is evolutionarily conserved. We also show that endogenous fringe proteins in chinese hamster ovary cells (lunatic fringe and radical fringe) as well as exogenous manic fringe modify o-fucose on many but not all egf repeats of mouse notch1.
- POGLUT1 (Protein O-glucosyltransferase 1) up-regulates NOTCH1 by glycosylation.
  Evidence (PMID 22872643; Homo sapiens; O-glycosilation): O-glucosylation of epidermal growth factor-like (egf) repeats in the extracellular domain of notch is essential for notch function. A udp-glucose:protein o-glucosyltransferase (poglut/rumi) transfers o-glucose to serine within the o-glucose consensus.
- CAMK4 (Calcium/calmodulin-dependent protein kinase type IV) stabilizes NOTCH1 by phosphorylation.
  Evidence (PMID 23103515; Homo sapiens): In summary, we have found that phosphorylation of Notch1-IC by CaMKIV inhibits the proteasomal degradation of Notch1-IC through Fbw7 ( Fig. 7 ).
- CDK5 (Cyclin-dependent kinase 5) up-regulates the activity of NOTCH1 by phosphorylation.
  Evidence (PMID 33960694; Homo sapiens): An in vitro kinase reaction demonstrated that T2132, S2136, and S2141 were CDK5‐phosphorylated sites in the Notch1 peptide (Figure 2B, C, and D). In conclusion, CDK5 positively regulates Notch1 function via phosphorylation, which in turn promotes cell proliferation and migration.
- GSK3B (Glycogen synthase kinase-3 beta) up-regulates NOTCH1 by phosphorylation.
  Evidence (PMID 12123574; Homo sapiens): Here, we observed that gsk3beta was able to bind and phosphorylate notch1ic in vitro, and attenuation of gsk3beta activity reduced phosphorylation of notchic in vivo.Functionally, ligand-activated signaling through the endogenous notch1 receptor was reduced in gsk3beta fibroblasts, implying a positive role for gsk3beta in mammalian notch signaling.
- PIM1 (Serine/threonine-protein kinase pim-1) up-regulates the activity of NOTCH1 by phosphorylation.
  Evidence (PMID 27281612; Homo sapiens): Interestingly, Pim1 phosphorylated Notch1 and Notch3, but not Notch2 ICD (Figure xref ), which was in line with the observed Pearson correlations ( xref ). Our data indicate that endogenous Pim1 and Notch1 interact already in the cytoplasm, which supports the notion that Pim1 enhances nuclear localization and activity of Notch1.
- CNTN6 (Contactin-6) up-regulates NOTCH1 by relocalization.
  Evidence (PMID 15082708; Homo sapiens, neuron): Here, we establish that nb-3, a member of the f3/contactin family, acts as a novel notch ligand to participate in oligodendrocyte generation. Nb-3 triggers nuclear translocation of the notch intracellular domain and promotes oligodendrogliogenesis from progenitor cells and differentiation of oligodendrocyte precursor cells via deltex1.
- KPNA3 (Importin subunit alpha-4) up-regulates NOTCH1 by relocalization.
  Evidence (PMID 20454918; Homo sapiens): Nicd binds via one of its four potential nuclear localization signals to importins alfa3, alfa4, and alfa7.
- KPNA4 (Importin subunit alpha-3) up-regulates NOTCH1 by relocalization.
  Evidence (PMID 20454918; Homo sapiens): Nicd binds via one of its four potential nuclear localization signals to importins alfa3, alfa4, and alfa7.
- KPNA6 (Importin subunit alpha-7) up-regulates NOTCH1 by relocalization.
  Evidence (PMID 20454918; Homo sapiens): Nicd binds via one of its four potential nuclear localization signals to importins alfa3, alfa4, and alfa7. importins alpha3, alpha4 (and to a lesser extent, alpha7) mediate nuclear import of nicd and thus are directly involved in notch signaling.
- SIAH1 (E3 ubiquitin-protein ligase SIAH1) up-regulates NOTCH1 by relocalization.
  Evidence (PMID 20940030; Homo sapiens): The overexpression of siah1 causes the re-localization of notch from the cell surface to the cytoplasm and to the nucleus, which is indicative of notch activation
- MAML1 (Mastermind-like protein 1) increases the expression of NOTCH1 by transcriptional regulation (indirect).
  Evidence (PMID 12370315; Homo sapiens): It has been shown that maml1 binds directly to the ankyrin repeat region of notch1 and forms a dna-binding complex with icn and csl
- MAML2 (Mastermind-like protein 2) increases the expression of NOTCH1 by transcriptional regulation (indirect).
  Evidence (PMID 12370315; Homo sapiens): We recently cloned a mammalian homologue of the mastermind gene of drosophila melanogaster, maml1 (mastermind-like-1 molecule) and determined that it functions as a transcriptional coactivator for notch receptors.
- NOTCH1 (Neurogenic locus notch homolog protein 1) increases the expression of NOTCH1 by transcriptional regulation (indirect).
  Evidence (PMID 16990763; Homo sapiens, T-lymphocyte): Other notch target genes identi?ed In the thymoma cell line were dtx1 (gene for deltex1), i?-202, i?-204, i?-D3, adam19 (meltrinb).24 a number of other genes have been reported as being notch targets, including notch1 itself,28 nrarp in xenopus embryos,29 bcl2 in thymoma cells,30 ccnd1 (gene for cyclin d1) in a kidney cell line,31 dkn1a (gene for cyclindependent kinase inhibitor 1a (p21, cip1)) in keratinocytes32 and tcf3 (gene for e2a).
- TCF3 (Transcription factor E2-alpha) increases the expression of NOTCH1 by transcriptional regulation (indirect).
  Evidence (PMID 22577461; Homo sapiens, T-lymphocyte): E2a positively regulates notch1 expression, which induces the expression of hebalt, bcl11b, and il7r.
- TNF (Tumor necrosis factor) increases the expression of NOTCH1 by transcriptional regulation (indirect).
  Evidence (PMID 14586405; Homo sapiens, rheumatoid arthritis disease specific synovial fibroblast): We found that TNF induced the expression of Notch-1, Notch-4, and Jagged-2 in RSF. The expression of these proteins was detected in the RA synovial tissues.
- DTX1 (E3 ubiquitin-protein ligase DTX1) up-regulates the activity of NOTCH1 by ubiquitination.
  Evidence (PMID 11226752; Mus musculus, C2C12 cell): Murine homologs of deltex define a novel gene family involved in vertebrate Notch signaling and neurogenesis
  Evidence (PMID 22162134; Drosophila melanogaster): The expression of dx, which physically interacts with notch, favors a mono-ubiquitinated state of the receptor, which leads to a ligand-independent intracellular activation of notch
  Evidence (PMID 11153911; Homo sapiens): The human Deltex (DTX1) gene encodes a cytoplasmic protein that functions as a positive regulator of the Notch signaling pathway.
- MDM2 (E3 ubiquitin-protein ligase Mdm2) up-regulates NOTCH1 by ubiquitination.
  Evidence (PMID 23252402; Homo sapiens): Although the interaction between notch1 and mdm2 results in ubiquitination of notch1, this does not result in degradation of notch1, but instead leads to activation of the intracellular domain of notch1.
- KAT5 (Histone acetyltransferase KAT5) down-regulates NOTCH1 by acetylation at Lys2054 (LLKNGANkDMQNNRE), Lys2078 (EGSYETAkVLLDHFA), Lys2049 (DAAVVLLkNGANKDM), Lys2029 (NAVDDLGkSALHWAA).
  Evidence (PMID 17636029; Homo sapiens): This result implies that the residues k2019, k2039, k2044, and k2068 of notch1-ic are the major targets of the acetyltransferase activity of tip60.
- DLK1 (Protein delta homolog 1) down-regulates the activity of NOTCH1 by binding.
  Evidence (PMID 21419176; Mus musculus, MEF cell): Moreover, the interaction of DLK1 with NOTCH1 caused an inhibition of basal NOTCH signaling in preadipocytes and mesenchymal multipotent cells. In this work, we demonstrate, for the first time, that DLK2 interacts with itself, with DLK1, and with the same NOTCH1 receptor region as DLK1 does. We demonstrate also that the interaction of DLK2 with NOTCH1 similarly results in an inhibition of NOTCH signaling in preadipocytes and Mouse Embryo fibloblasts.
- DLK2 (Protein delta homolog 2) down-regulates the activity of NOTCH1 by binding.
  Evidence (PMID 21419176; Mus musculus, MEF cell): Moreover, the interaction of DLK1 with NOTCH1 caused an inhibition of basal NOTCH signaling in preadipocytes and mesenchymal multipotent cells. In this work, we demonstrate, for the first time, that DLK2 interacts with itself, with DLK1, and with the same NOTCH1 receptor region as DLK1 does. We demonstrate also that the interaction of DLK2 with NOTCH1 similarly results in an inhibition of NOTCH signaling in preadipocytes and Mouse Embryo fibloblasts.
- DLK2 (Protein delta homolog 2) down-regulates NOTCH1 by binding.
  Evidence (PMID 21419176; Homo sapiens): In this work, we demonstrate, for the first time, that dlk2 interacts with itself, with dlk1, and with the same notch1 receptor region as dlk1 does. We demonstrate also that the interaction of dlk2 with notch1 similarly results in an notch signaling in preadipocytes and mouse embryo fibloblasts.
- HEY2 (Hairy/enhancer-of-split related with YRPW motif protein 2) down-regulates NOTCH1 by binding.
  Evidence (PMID 16682003; Homo sapiens; The NotchIC-RBP-Jkappa complex activates target genes, such as those encoding the Hrt and Hes families. The interaction did not interfere with the formation or DNA-binding of the NotchIC-RBP-Jkappa complex, indicating direct inhibition by Hrt and Hes as co-repressors.): Here we show that hrt2 and hes1 interact with rbp-jkappa to negatively regulate notch-dependent activation of hrt and hes expression.
- MAPK8IP1 (C-Jun-amino-terminal kinase-interacting protein 1) down-regulates NOTCH1 by binding.
  Evidence (PMID 20508646; Homo sapiens; Interferes with binding to RBP-J): Here, we show that jip1 suppresses notch1 activity. Jip1 was found to physically associate with either intracellular domain of notch1 or rbp-jk and interfere with the interaction between them.
- NBEA (Neurobeachin) down-regulates the activity of NOTCH1 by binding.
  Evidence (PMID 26999814; Homo sapiens, HEK-293 cell, central nervous system): Yeast two-hybrid identified the Notch1 intracellular domain as a physical interactor of the PBW domain and a role for NBEA as a negative regulator in Notch-mediated transcription was demonstrated. Defining novel interaction partners of conserved NBEA domain modules identified a role for NBEA as transcriptional regulator in the nucleus. The physical interaction of NBEA with NOTCH1 is most relevant for ASD pathogenesis because NOTCH signaling is essential for neural development.
- RUNX2 (Runt-related transcription factor 2) down-regulates NOTCH1 by binding.
  Evidence (PMID 20740684; Homo sapiens; Accumulated Runx2 suppressed Notch1 transcriptional activity by dissociating the Notch1-IC-RBP-Jk complex): Runx2 is an inhibitor of the notch1 signaling pathway during normal osteoblast differentiation. The n-terminal domain of runx2 was crucial to the binding and inhibition of the the n-terminus of the notch1 intracellular domain.
- RUNX3 (Runt-related transcription factor 3) down-regulates NOTCH1 by binding.
  Evidence (PMID 19800882; Homo sapiens): To investigate the possible mechanism of the down-regulation of hes-1 by runx3, we performed western blot and reporter assay and found that runx3 suppressed intracellular domain of notch1 (icn1)-mediated transactivation of notch signaling while it did not alter the expression of icn1 and recombination signal binding protein-j kappa (rbp-j) in smmc7721 cells.
- YY1 (Transcriptional repressor protein YY1) down-regulates the activity of NOTCH1 by binding.
  Evidence (PMID 12913000; Homo sapiens, K-562 cell): Taken together, these results indicate that transcription factor YY1 may modulate Notch signaling via association with the high molecular weight Notch complex [..] both YY1 and N1IC were present in a large complex of the nucleus to suppress the luciferase reporter activity transactivated by Notch signaling.
- SIRT1 (NAD-dependent protein deacetylase sirtuin-1) down-regulates NOTCH1 by deacetylation.
  Evidence (PMID 22223095; Homo sapiens): The acetylation marks on notch1-icd are removed by the deacetylase sirt1, suggesting that both deacetylation of notch1-icd and of histones inhibit notch signaling.
- HIF1AN (Hypoxia-inducible factor 1-alpha inhibitor) down-regulates NOTCH1 by hydroxylation at Asn2022 (INSHADVnAVDDLGK), Asn1955 (LEASADAnIQDNMGR).
  Evidence (PMID 18299578; Homo sapiens): We show that fih-1 hydroxylates notch icd at two residues (n(1945) and n(2012)) that are critical for the function of notch icd as a transactivator within cells and during neurogenesis and myogenesis in vivo. Fih-1 negatively regulates notch activity and accelerates myogenic differentiation.
- CCNC (Cyclin-C) down-regulates NOTCH1 by phosphorylation.
  Evidence (PMID 15546612; Homo sapiens; Leads to a following ubiquitination and degradation): Purified recombinant cycc:cdk8 phosphorylates the notch icd within the tad and pest domains, and expression of cycc:cdk8 strongly enhances notch icd hyperphosphorylation and pest-dependent degradation by the fbw7/sel10 ubiquitin ligase in vivo.
- CDK19 (Cyclin-dependent kinase 19) destabilizes NOTCH1 by phosphorylation at Ser2516 (FLTPSPEsPDQWSSS), Ser2513 (EHPFLTPsPESPDQW), Thr2511 (VPEHPFLtPSPESPD).
  Evidence (PMID 25344755; in vitro): Mapping of cyclin C-dependent phosphosites on ICN1, using mass spectrometry revealed that several of them are located within the PEST-domain of Notch1, which controls ICN1 degradation38,39 (Fig. 5g and Supplementary Table 1). Three of them (T2512, S2514 and S2517) are localized within the consensus motif, "Cdc4 phosphodegron", which is shared by most substrates of Fbw7 (Cdc4) ubiquitin ligase38. Two of these residues (S2514 and S2517) were previously shown by Fryer et al.20 to be phosphorylated by cyclin C-CDK8 in vitro, and all three were shown to play a role in controlling ICN1 stability via Fbw740. We verified that cyclin C-CDK8, C-CDK19 and C-CDK3 phosphorylate ICN1 on these three residues
- CDK3 (Cyclin-dependent kinase 3) destabilizes NOTCH1 by phosphorylation at Ser2516 (FLTPSPEsPDQWSSS), Ser2513 (EHPFLTPsPESPDQW), Thr2511 (VPEHPFLtPSPESPD).
  Evidence (PMID 25344755; in vitro): Mapping of cyclin C-dependent phosphosites on ICN1, using mass spectrometry revealed that several of them are located within the PEST-domain of Notch1, which controls ICN1 degradation38,39 (Fig. 5g and Supplementary Table 1). Three of them (T2512, S2514 and S2517) are localized within the consensus motif, "Cdc4 phosphodegron", which is shared by most substrates of Fbw7 (Cdc4) ubiquitin ligase38. Two of these residues (S2514 and S2517) were previously shown by Fryer et al.20 to be phosphorylated by cyclin C-CDK8 in vitro, and all three were shown to play a role in controlling ICN1 stability via Fbw740. We verified that cyclin C-CDK8, C-CDK19 and C-CDK3 phosphorylate ICN1 on these three residues
- CDK8 (Cyclin-dependent kinase 8) down-regulates NOTCH1 by phosphorylation.
  Evidence (PMID 15546612; Homo sapiens): Purified recombinant cycc:cdk8 phosphorylates the notch icd within the tad and pest domains, and expression of cycc:cdk8 strongly enhances notch icd hyperphosphorylation and pest-dependent degradation by the fbw7/sel10 ubiquitin ligase in vivo.
- CDK8 (Cyclin-dependent kinase 8) destabilizes NOTCH1 by phosphorylation at Ser2516 (FLTPSPEsPDQWSSS), Thr2511 (VPEHPFLtPSPESPD), Ser2513 (EHPFLTPsPESPDQW).
  Evidence (PMID 25344755; in vitro): Mapping of cyclin C-dependent phosphosites on ICN1, using mass spectrometry revealed that several of them are located within the PEST-domain of Notch1, which controls ICN1 degradation38,39 (Fig. 5g and Supplementary Table 1). Three of them (T2512, S2514 and S2517) are localized within the consensus motif, "Cdc4 phosphodegron", which is shared by most substrates of Fbw7 (Cdc4) ubiquitin ligase38. Two of these residues (S2514 and S2517) were previously shown by Fryer et al.20 to be phosphorylated by cyclin C-CDK8 in vitro, and all three were shown to play a role in controlling ICN1 stability via Fbw740. We verified that cyclin C-CDK8, C-CDK19 and C-CDK3 phosphorylate ICN1 on these three residues
- CKM complex (complex: CCNC, CDK8, MED13L, MED12, MED13) destabilizes NOTCH1 by phosphorylation.
  Evidence (PMID 25344755; in vitro): Mapping of cyclin C-dependent phosphosites on ICN1, using mass spectrometry revealed that several of them are located within the PEST-domain of Notch1, which controls ICN1 degradation38,39 (Fig. 5g and Supplementary Table 1). Three of them (T2512, S2514 and S2517) are localized within the consensus motif, "Cdc4 phosphodegron", which is shared by most substrates of Fbw7 (Cdc4) ubiquitin ligase38. Two of these residues (S2514 and S2517) were previously shown by Fryer et al.20 to be phosphorylated by cyclin C-CDK8 in vitro, and all three were shown to play a role in controlling ICN1 stability via Fbw740. We verified that cyclin C-CDK8, C-CDK19 and C-CDK3 phosphorylate ICN1 on these three residues
  Evidence (PMID 15546612; Homo sapiens): Purified recombinant cycc:cdk8 phosphorylates the notch icd within the tad and pest domains, and expression of cycc:cdk8 strongly enhances notch icd hyperphosphorylation and pest-dependent degradation by the fbw7/sel10 ubiquitin ligase in vivo.
- CyclinC/CDK19 (complex: CCNC, CDK19) destabilizes NOTCH1 by phosphorylation.
  Evidence (PMID 25344755; in vitro): Mapping of cyclin C-dependent phosphosites on ICN1, using mass spectrometry revealed that several of them are located within the PEST-domain of Notch1, which controls ICN1 degradation38,39 (Fig. 5g and Supplementary Table 1). Three of them (T2512, S2514 and S2517) are localized within the consensus motif, "Cdc4 phosphodegron", which is shared by most substrates of Fbw7 (Cdc4) ubiquitin ligase38. Two of these residues (S2514 and S2517) were previously shown by Fryer et al.20 to be phosphorylated by cyclin C-CDK8 in vitro, and all three were shown to play a role in controlling ICN1 stability via Fbw740. We verified that cyclin C-CDK8, C-CDK19 and C-CDK3 phosphorylate ICN1 on these three residues
- CyclinC/CDK3 (complex: CCNC, CDK3) destabilizes NOTCH1 by phosphorylation.
  Evidence (PMID 25344755; in vitro): Mapping of cyclin C-dependent phosphosites on ICN1, using mass spectrometry revealed that several of them are located within the PEST-domain of Notch1, which controls ICN1 degradation38,39 (Fig. 5g and Supplementary Table 1). Three of them (T2512, S2514 and S2517) are localized within the consensus motif, "Cdc4 phosphodegron", which is shared by most substrates of Fbw7 (Cdc4) ubiquitin ligase38. Two of these residues (S2514 and S2517) were previously shown by Fryer et al.20 to be phosphorylated by cyclin C-CDK8 in vitro, and all three were shown to play a role in controlling ICN1 stability via Fbw740. We verified that cyclin C-CDK8, C-CDK19 and C-CDK3 phosphorylate ICN1 on these three residues
- DYRK1A (Dual specificity tyrosine-phosphorylation-regulated kinase 1A) down-regulates NOTCH1 by phosphorylation.
  Evidence (PMID 19383720; Homo sapiens, brain): Dyrk1a physically interacts with the nicd inducing its phosphorylation in the ankyrin domain, thereby attenuating notch .
- DYRK2 (Dual specificity tyrosine-phosphorylation-regulated kinase 2) destabilizes NOTCH1 by phosphorylation.
  Evidence (PMID 31605148; Homo sapiens): We demonstrate that DYRK2 phosphorylates Notch1-IC in response to chemotherapeutic agents and facilitates its proteasomal degradation by FBXW7 ubiquitin ligase through a Thr-2512 phosphorylation-dependent mechanism.
- GSK3A (Glycogen synthase kinase-3 alpha) down-regulates NOTCH1 by phosphorylation.
  Evidence (PMID 19214430; Homo sapiens): Taken together, our results indicate that gsk-3alfa is a negative regulator of notch1/nicd.
- MAP3K1 (Mitogen-activated protein kinase kinase kinase 1) down-regulates the activity of NOTCH1 by phosphorylation.
  Evidence (PMID 27806347; Homo sapiens): As a result, MEKK1 suppresses the Notch1 intracellular domain protein stability and transcriptional activity. We confirmed that MEKK1 binds to Notch1 intracellular domain and phosphorylates the Notch1 intracellular domain Threonine 2512 residue.
- NLK (Serine/threonine-protein kinase NLK) down-regulates NOTCH1 by phosphorylation.
  Evidence (PMID 20118921; Homo sapiens): Nlk-phosphorylated notch1icd is impaired in its ability to form a transcriptionally_ active_ ternary_ complex.
- PLK1 (Serine/threonine-protein kinase PLK1) destabilizes NOTCH1 by phosphorylation at Ser1791 (REPLGEDsVGLKPLK), Ser2439 (SFLSGEPsQADVQPL).
  Evidence (PMID 31597699; Homo sapiens, HaCaT cell): As shown in Fig. S4D, the C-terminal NOTCH1 fragment was readily phosphorylated by PLK1. Additionally, when the two putative phosphorylation sites, Ser-1791 and Ser-2349, were replaced by Ala, WT NOTCH1-IC but not the mutant was efficiently phosphorylated (Fig. S4E). We found that mutation of Ser-1791/2349 promotes NOTCH1-IC stabilization (Fig. S4F).
- PLK1 (Serine/threonine-protein kinase PLK1) down-regulates the activity of NOTCH1 by phosphorylation.
  Evidence (PMID 31597699; Homo sapiens): As shown in Fig. S4D, the C-terminal NOTCH1 fragment was readily phosphorylated by PLK1. These results demonstrate that NOTCH1 protects cells from DNA damage–induced arrest and that PLK1-mediated degradation of NOTCH1 may be essential for recovery from a DNA damage-induced arrest.
- FOXO (protein family: FOXO6, FOXO3, FOXO4, FOXO1) down-regulates the quantity of NOTCH1 by transcriptional regulation (indirect).
  Evidence (PMID 24749067; Mus musculus, satellite cell): We demonstrate that FOXO3, perhaps by activating Notch signaling, promotes the quiescent state during SC self-renewal in adult muscle regeneration.
- FOXO3 (Forkhead box protein O3) down-regulates the quantity of NOTCH1 by transcriptional regulation (indirect).
  Evidence (PMID 24749067; Mus musculus, satellite cell): We demonstrate that FOXO3, perhaps by activating Notch signaling, promotes the quiescent state during SC self-renewal in adult muscle regeneration.
- MECP2 (Methyl-CpG-binding protein 2) represses the expression of NOTCH1 by transcriptional regulation.
  Evidence (PMID 25420914; Mus musculus): As the first step to reveal how MeCP2 phosphorylation may regulate Notch signaling, we conducted chromatin immunoprecipitation (ChIP) experiment to determine whether the phosphor-mutant MeCP2 protein has altered promoter occupancy at the promoters of Dll1 and Notch1. We found increased binding of the phosphor-mutant protein at the promoters of both Dll1 and Notch1
- FBXW7 (F-box/WD repeat-containing protein 7) destabilizes NOTCH1 by ubiquitination.
  Evidence (PMID 15546612; Homo sapiens): Purified recombinant cycc:cdk8 phosphorylates the notch icd within the tad and pest domains, and expression of cycc:cdk8 strongly enhances notch icd hyperphosphorylation and pest-dependent degradation by the fbw7/sel10 ubiquitin ligase in vivo.
- ITCH (E3 ubiquitin-protein ligase Itchy homolog) down-regulates NOTCH1 by ubiquitination.
  Evidence (PMID 10940313; Homo sapiens, skin): Itch binds to the n-terminal portion of the notch intracellular domain via its ww domains and promotes ubiquitination of notch through its hect ubiquitin ligase domain.
- NUMB (Protein numb homolog) destabilizes NOTCH1 by ubiquitination.
  Evidence (PMID 12682059; Homo sapiens, HEK-293 cell): Mammalian numb proteins promote notch1 receptor ubiquitination and degradation of the notch1 intracellular domain